MNXR103641: RE2251

Reaction: all-trans-retinol (MNXM1363773) = Anhydrovitamin A (MNXM42129) + H2O (WATER)
Mass and charge balanced.
Compounds:
- all-trans-retinol (MNXM1363773; chebi:17336), C20H30O, charge 0, SMILES CC1=C(/C=C/C(C)=C/C=C/C(C)=C/CO)C(C)(C)CCC1
- Anhydrovitamin A (MNXM42129; chebi:177589), C20H28, charge 0, SMILES C=C/C(C)=C/C=C/C(C)=C/C=C1/C(C)=CCCC1(C)C
- H2O (WATER; mnx:WATER), H2O, charge 0, SMILES [H]O[H]

The same reaction in each source database:
- BiGG RE2251C (RE2251): H2O H2O + Anhydroretinol = All-trans-Retinol
- VMH RE2251C: retinol => Water + anhydroretinol
